Automatic matches of the figure's words to Homo sapiens gene names (unchecked): BAX, NIT2, CCND1, LATS2, LATS1
Automatic matches of the figure's words to Mus musculus gene names (unchecked): Bax, Nit2, 106821731, Ccnd1, Lats2, Lats1

Caption: Signalling pathway involved in H2O2 regulation of cell proliferation, oxidative stress, and cell apoptosis in NPMSCs. The optimal concentration of H2O2 was 75 μM; the lethal concentration of H2O2 was 300 μM. Up arrow: upregulation. Down arrow: downregulation
Paper: Pretreatment of nucleus pulposus mesenchymal stem cells with appropriate concentration of H2O2 enhances their ability to treat intervertebral disc degeneration. Yu-yao Zhang, et al. Stem Cell Res Ther. 2022;13:340. PMC9327256, F7
Pathway figure: Pretreatment of nucleus pulposus mesenchymal stem cells with appropriate concentration of H2O2 enhances their ability to treat intervertebral disc degeneration
